A drug

## Properties
- Formula: C22H20N2O2. HCl
- Exact mass: 380.1292
- Mol weight: 380.86

## Efficacy
- Anti-inflammatory, COX inhibitor

## Targets
- PTGS1 (COX1)
- PTGS2 (COX2)

## Pathways of the targets
- Arachidonic acid metabolism (hsa00590)

## Class
- Anti-inflammatory
- DG01504  Nonsteroidal anti-inflammatory drug (NSAID)
- DG01908  Anti-inflammatory drug, propionic acid derivative

The drug described above: Piketoprofen hydrochloride
KEGG drug D08375
Also called: Triparsean (TN)

## Classification
- Anatomical Therapeutic Chemical (ATC) classification > M MUSCULO-SKELETAL SYSTEM > M02 TOPICAL PRODUCTS FOR JOINT AND MUSCULAR PAIN > M02A TOPICAL PRODUCTS FOR JOINT AND MUSCULAR PAIN > M02AA Antiinflammatory preparations, non-steroids for topical use > M02AA28 Piketoprofen
- Drug groups > Anti-inflammatory > DG01504  Nonsteroidal anti-inflammatory drug (NSAID) > DG01908  Anti-inflammatory drug, propionic acid derivative > DG01250  Piketoprofen
- Target-based classification of drugs > Enzymes > Oxidoreductases (EC1) > Prostaglandin synthase > PTGS1 (COX1)
- Target-based classification of drugs > Enzymes > Oxidoreductases (EC1) > Prostaglandin synthase > PTGS2 (COX2)

## Comment
- ATC code: M02AA28
- Chemical structure group: DG01250

## Cross-references
- PubChem: 96025061
- LigandBox: D08375
